Relations of Homo sapiens GPR61 in Comparative Toxicogenomics Database, through Pathway Commons
Pathway Commons computed the links between genes from records about chemicals. Many just mean that two genes share a chemical or a treatment in the cited papers.

GPR61 is affected by 2,2',4,4'-Tetrabromodiphenyl ether [PMID 19095052]; CGP 52608 [PMID 28238834]; S-(1,2-dichlorovinyl)-L-cysteine [PMID 35811015]; benzo[a]pyrene [PMID 27901495]; benzo[a]pyrene diol epoxide I [PMID 20382639]; ethylparaben [PMID 37690743]; kojic acid [PMID 16595896]; perfluorononanoic acid [PMID 25812627]; perfluorooctanoic acid [PMID 25812627]; sunitinib [PMID 31533062].
GPR61 is in a complex with RORA.